Organism: Homo sapiens
Assembly: Heteropentamer

Components:
1. GABRD (Gamma-aminobutyric acid receptor subunit delta, UniProt O14764), 1 copy
2. GABRB3 (Gamma-aminobutyric acid receptor subunit beta-3, UniProt P28472), 4 copies

Ligands: Histamine (CHEBI:35678)
Rhea reactions: RHEA:29823
PDB structures: 7QN6, 7QN8
EMDB maps: EMD-14068, EMD-14070
Evidence: physical interaction evidence used in manual assertion (ECO:0000353)
References: PMID 35355020

Complex: GABA-A receptor, beta3-delta complex
Complex Portal accession: CPX-8732
Also called: Gamma-aminobutyric acid (GABA-A) receptor; GABA-A beta3/delta receptor; GABRB3/GABRD receptor; GABA-A (b3-d) receptor

Ligand-gated chloride channel which acts as the main driver of fast inhibitory neurotransmission in the nervous system. GABA-A receptor (beta-3/delta) binding to histamine (CHEBI:35678) is thought to promote wakefulness. Assemble in specific combinations of receptor subunits from a pool of nineteen in a cell-type specific manner, giving rise to receptors with distinct distributions and functions in both physiological and disease states. Their many allosteric sites, which bind compounds with anticonvulsant, anti-anxiety, analgesic, sedative and anaesthetic properties make GABA-A receptors attractive drug targets.

Properties: GABA-A receptor, beta-3/delta (b3d), assembly contains 4 x b3 and 1 x d subunits arranged around a central chloride ion channel in a symmetrical fashion. Neurotransmitter binding site is typically at the extracellular interface between two neighbouring subunits, where the principal face (+) is made up of three loops (A, B, and C), and the complementary face (-) of three beta-strands and one loop (D, E, F, or G). Unable to bind GABA in the absence of alpha subunits. Histamine occupation of the agonist pocket at the three b3+/b3- interfaces in the the beta-3/delta subtype desensitizes the ion channel.

Gene Ontology: chloride channel activity (GO:0005254); neurotransmitter receptor activity (GO:0030594); histamine binding (GO:0051381)